Organism: Homo sapiens
Source: UbiBrowser, known E3 ligase substrates

Substrates (7):
- FBP1 (fructose-bisphosphatase 1): PMID 28394358
- GPX1 (glutathione peroxidase 1): PMID 33398366
- GSK3B (glycogen synthase kinase 3 beta): PMID 42070337
- IRF7 (interferon regulatory factor 7): PMID 22199232
- PRKAA1 (protein kinase AMP-activated catalytic subunit alpha 1): PMID 25945414
- TBK1 (TANK binding kinase 1): PMID 38495890
- TP53 (tumor protein p53): PMID 20864041

E3 family: RING
E3 ubiquitin ligase: TRIM28 (tripartite motif containing 28)
